# tabersonine,[reduced NADPH---hemoprotein reductase]:oxygen oxidoreductase (3-hydroxylating)
KEGG reaction R11811

Equation:
Tabersonine + [Reduced NADPH---hemoprotein reductase] + Oxygen <=> (3R)-3-Hydroxy-1,2-didehydro-2,3-dihydrotabersonine + [Oxidized NADPH---hemoprotein reductase] + H2O

Compounds:
* H2O (C00001, H2O)
* Oxygen (C00007, O2)
* [Reduced NADPH---hemoprotein reductase] (C03024)
* [Oxidized NADPH---hemoprotein reductase] (C03161)
* Tabersonine (C09244, C21H24N2O2)
* (3R)-3-Hydroxy-1,2-didehydro-2,3-dihydrotabersonine (C21683, C21H24N2O3)

Pathways:
* Indole alkaloid biosynthesis (map00901)
* Biosynthesis of secondary metabolites (map01110)

Enzymes:
* tabersonine 3-oxygenase (EC 1.14.14.50)

Orthologs:
* tabersonine 3-oxygenase (CYP71D1, K22365)

Cross-references:
* RHEA: 55027
